Regulon: DNR regulon
Species: Pseudomonas aeruginosa PAO1
Database: CollecTF
Regulator gene: G3XCW6, transcriptional regulator Dnr

Activated targets (2):
Operon PA0523 to PA0524
  - norC (PA0523), nitric oxide reductase subunit C: site TTGATTGCCATCAA at NC_002516.2:581944-581957, Beta-gal reporter assay, Site directed mutagenesis, Visual sequence inspection, Western blot (quantitative) expression analysis, PMID 19477902
  - norB (PA0524), nitric oxide reductase subunit B
